MAPK8: innate immunity interactions
Curated in InnateDB. Organism: Homo sapiens.

- MAPK8 physically associates with GSTP1 (physical association; GSTP1 DNA). coimmunoprecipitation, epithelial cell, cervical cancer cell line, PMID 16636664